A KEGG ortholog group

[Functional classification]
KEGG Orthology (KO) > Brite Hierarchies > Protein families: signaling and cellular processes > Cilium and associated proteins
KEGG Orthology (KO) > Brite Hierarchies > Protein families: signaling and cellular processes > Cytoskeleton proteins
Enzymes > 6. Ligases > 6.3  Forming carbon-nitrogen bonds > 6.3.2  Acid-D-amino-acid ligases (peptide synthases) > 6.3.2.62  beta-tubulin-glutamate ligase
Cilium and associated proteins > Primary cilia and associated proteins > Tubulin polyglutamylase and associated proteins
Cytoskeleton proteins > Eukaryotic cytoskeleton proteins > Microtubules > Tubulin-binding proteins > Tubulin modification proteins > Tubulin polyglutamylases

This ortholog is tubulin polyglutamylase TTLL4.
KEGG ortholog K16601
Symbol: TTLL4
EC: 6.3.2.62

[Genes in model organisms]
Homo sapiens (human): TTLL4
Mus musculus (house mouse): Ttll4
Drosophila melanogaster (fruit fly): TTLL4A, TTLL4B
Caenorhabditis elegans (nematode): ttll-4
Rattus norvegicus (rat): Ttll4
Danio rerio (zebrafish): ttll4

[Cross-references]
GO: 0070740

[References]
van Dijk J et al. A targeted multienzyme mechanism for selective microtubule polyglutamylation. Mol Cell 26:437-48 (2007) doi:10.1016/j.molcel.2007.04.012
van Dijk J et al. Polyglutamylation is a post-translational modification with a broad range of substrates. J Biol Chem 283:3915-22 (2008) doi:10.1074/jbc.M705813200
